Pathway figure: Active role of amino acid metabolism in early diagnosis and treatment of diabetic kidney disease
Paper: Active role of amino acid metabolism in early diagnosis and treatment of diabetic kidney disease. Chenming Li, et al. Front Nutr. 2023;10:1239838. PMC10539689, F2
Text mining of the figure suggests these Homo sapiens genes: PGM3, GPX4, HSF1

Caption: Mechanism of action of Gln in DKD. Gln induces the GPX4 enzyme through the synthesis of glutathione (GSH) to alleviate oxidative stress caused by iron death. Meanwhile, glucose generates fructose-6-phosphate (Fruc-6-P) through glycolysis, which later synthesizes glucosamine-6-phosphate (GlcN-6-P) with Gln, and GlcN-6-P is transformed to N-acetylglucosamine-6-phosphate (GlcNAc-6-P) catalyzed by glucosamine phosphate N-acetyltransferase (GNPNAT) through phosphate glucose metastases 3 (PGM3) to N-acetylglucosamine-1-phosphate (GlcNAc-1-P), followed by an enzymatic reaction to generate uridine diphosphate N-acetylglucosamine (UDP-GlcNAc), which can mediate renal cell dysfunction via the OGT-Polycomb-Knot-Sns pathway, while inhibiting synthesis of glycogen synthase GSK-3β, which can release HSF1 receptors, thereby enhancing heat shock gene expression and stimulating inflammatory responses. In addition, GlcNAc-1-P can activate protein kinase C (PKC), which in turn stimulates TGF-β gene expression and damages renal cells. The hexosamine pathway’s rate-limiting enzyme is GFAT, and through the regulation of Glutamine-fructose-6-phosphatase aminotransferase (GFAT), it can reduce TGF-β expression, as well as reduce the production of UDP-GlcNAc, which in turn reduces the heat shock inflammatory response and mitigates the extent of renal cell injury.
